# 4α-PDD
Type: metabolite

Targets:
TRPV4 [TRPV4] (activator, agonist, selective; pEC50 6.5; human; PMID 12970074)
TRPV4 [Trpv4] (activator, agonist; pEC50 6.7; mouse; PMID 11827975)